3-Oxohexobarbital
KEGG compound C02517

Properties
- Formula: C12H15N2O4
- Exact mass: 251.1032
- Mol weight: 251.26

Cross-references
- PubChem: 5527
- NIKKAJI: J2.737.081K
